# FMN regulon

Organism: Edwardsiella tarda EIB202
Source: RegPrecise 3
Regulator type: RNA regulatory element
Size: 1 genes in 1 operons
Method: comparative genomics reconstruction; positions are relative to the first gene's start codon

Regulated operons:
- ribB. Element: CTTATTCTCAGGGCG... at -140 (score 115.9). Genes: ribB (ETAE_0472): 3,4-dihydroxy-2-butanone 4-phosphate synthase.

Biological process: Riboflavin biosynthesis
Effector: Flavin mononucleotide
Regulator family: RF00050
Regulog: FMN - Enterobacteriales
